PDX1 (pancreatic and duodenal homeobox 1)
Homo sapiens, PhosphoSitePlus regulatory sites

Protein type: DNA-binding; Transcription factor
UniProt: P52945

Modified sites with a known effect (2):
- S61 phosphorylation: LGALEQGsPPDISPY | process: transcription, induced | PMID 12810726
- S66 phosphorylation: QGSPPDIsPYEVPPL | process: transcription, induced | PMID 12810726
